Pathway figure: Networks of shear stress-induced OA progression
Paper: Fluid shear stress-induced osteoarthritis: roles of cyclooxygenase-2 and its metabolic products in inducing the expression of proinflammatory cytokines and matrix metalloproteinases. Pu Wang, et al. FASEB J. 2013 Dec;27(12):4664-4677. PMC3834778, F5
Text mining of the figure suggests these Homo sapiens genes: IL1B, BAX, MMP1, XIAP

Caption: Networks of shear stress-induced OA progression. Mechanisms of PICs and MMPs in mediating high fluid shear stress in OA development are summarized. Indeed, the increased expression of PICs and MMPs in response to high fluid shear stress is believed to play a key role in the development of OA via a COX-2/PGE2-dependent pathway at the early stage of the disease. At the late stage of OA, 15d-PGJ2 exerts its effects on the pathogenesis of OA by inducing apoptosis but not an inflammatory mechanism. However, we could not distinctly segregate the inflammatory mechanism from apoptotic mechanism and thoroughly separate OA progression into 2 stages due to the roles of PICs in apoptosis.
